Phosphopentomutase (gene DEOB, UniProt Q5PK21, HMDBP12268); also called Phosphodeoxyribomutase

Organism: Salmonella enterica subsp. enterica serovar Paratyphi A str. ATCC 9150
EC: 5.4.2.7
Specific function: Phosphotransfer between the C1 and C5 carbon atoms of pentose.
Domains: Metalloenzyme (PF01676)

Pathways
5-phospho-alpha-D-ribose 1-diphosphate biosynthesis; pentose phosphate pathway; Purine metabolism (map00230)

Associated metabolites
2-Deoxy-D-ribose

Gene Ontology
Biological process: deoxyribonucleotide catabolic process; 5-phosphoribose 1-diphosphate biosynthetic process; cellular metabolic compound salvage
Cellular component: cytoplasm
Molecular function: magnesium ion binding; manganese ion binding; phosphopentomutase activity

References
PMID 15531882